MNXR167634: reaction in the MetaNetX namespace

Reaction: (2E,11Z,14Z,17Z,20Z,23Z)-hexacosahexaenoyl-CoA + H2O = (3R)-hydroxy-(11Z,14Z,17Z,20Z,23Z)-hexacosapentaenoyl-CoA
Mass and charge balanced.

The same reaction in each source database:
- Rhea 39487: (3R)-hydroxy-(11Z,14Z,17Z,20Z,23Z)-hexacosapentaenoyl-CoA = (2E,11Z,14Z,17Z,20Z,23Z)-hexacosahexaenoyl-CoA + H2O
